Transcriptomic analyses of cacao flavonoids produced in photobioreactors
Transcriptomic analyses of cacao flavonoids produced in photobioreactors. Adriana M. Gallego, et al. BMC Genomics. 2021;22:551. PMC8287782, F7

Proposed model of the flavonoid transcriptional regulation in cacao cells under light treatments in photobioreactors. Left panel: White light stimulates cell growth and the upregulation of flavonoid structural genes mediated by COP1/HY5 light signaling pathway. Central panel: Shift to blue light, COP1/HY5 continues to drive flavonoid biosynthesis. MYB12 (as part of the MBW complex) mediates between light and flavonoids. ADO1 (blue receptor), GI (circadian rhythm) and two-component regulators ARRs (hormone signaling) possibly interact to mediate flavonoid biosynthesis. Right panel: Long term exposure to blue light induces COP1/HY5 pathway, as well as oxidative stress pathways ascorbate, glutathione, and two-component regulators. At the bottom, ROS production from chloroplast generates an excess of H2O2 stimulating flavonoid production early in the timecourse. H2O2 accumulation is detoxified by enzymatic (SOD, APX, MIOX, PERs) and non-enzymatic (flavonoids) mechanisms during and at the end of the experiment. Dotted ovals are candidate genes in the light network. PHYs, CRYs, UVR8, and ZTL are colored according to specific light qualities

Possible Homo sapiens genes, matched automatically to the figure's text: COP1
